Oteseconazole (USAN/INN)
KEGG drug D11785
Also called: Vivijoa (TN)

Properties:
* Formula: C23H16F7N5O2
* Exact mass: 527.1192
* Mol weight: 527.39

Efficacy:
* Antifungal, Ergosterol biosynthesis inhibitor

Diseases:
* Vulvovaginal candidiasis

Targets:
* sterol 14alpha-demethylase

Pathways of the targets:
* Steroid biosynthesis (ko00100)

Class:
* Antifungal
* DG01523  Triazole antifungal

Classification:
* Anatomical Therapeutic Chemical (ATC) classification > J ANTIINFECTIVES FOR SYSTEMIC USE > J02 ANTIMYCOTICS FOR SYSTEMIC USE > J02A ANTIMYCOTICS FOR SYSTEMIC USE > J02AC Triazole and tetrazole derivatives > J02AC06 Oteseconazole
* USP drug classification > Antifungals > Oteseconazole
* Drug groups > Antifungal > DG01523  Triazole antifungal
* Drug classes > Antifungal > DG01523  Triazole antifungal
* Antimicrobials > Antifungals > Ergosterol biosynthesis inhibitor > Triazole
* New drug approvals in the USA [br08319.html] > New molecular entities and new therapeutic biological products
* New drug approvals in the USA, Europe and Japan [br08328.html] > Approval dates by FDA, EMA and PMDA

Comment:
* ATC code: J02AC06
* Product: D11785<US>

Cross-references:
* CAS: 1340593-59-0
* PubChem: 405226651
* PDB-CCD: VT1[PDBj]
